4-Imidazolone-5-propanoate (cpd02311) in ModelSEED biochemistry

formula C6H7N2O3, charge -1, mass 155.0; SMILES O=C([O-])CCc1[nH]cnc1O; InChIKey OWVUGOIAIJBQNX-UHFFFAOYSA-M

Synonyms: (S)-3-(5-oxo-4,5-dihydro-3H-imidazol-4-yl)propanoate; 3-(5-oxo-4,5-dihydro-3H-imidazol-4-yl)propanoate; 4,5-Dihydro-4-oxo-5-imidazolepropanoate; 4,5-dihydro-4-oxo-5-imidazolepropanoate; 4-Imidazolone-5-propionic acid; 4-imidazolone-5-propionate; 4-imidazolone-5-propionic acid; 5-(2-carboxylatoethyl)-4-oxo-4,5-dihydro-1H-imidazol-5-ide

KEGG C03680; MetaCyc 4-IMIDAZOLONE-5-PROPIONATE; BiGG 4izp

Consumed in:
- O2 + 2 4-Imidazolone-5-propanoate => 2 Hydantoin-propionate (rxn00050, EC 1.14.13.-)
- H2O + 4-Imidazolone-5-propanoate => N-Formimino-L-glutamate (rxn01642, EC 3.5.2.7)
- 4-Imidazolone-5-propanoate <=> H2O + Urocanate (rxn02085, EC 4.2.1.49)
- 4-Imidazolone-5-propanoate => NH3 + Formate + 4-Oxoglutaramate (rxn02984)
- H2O + 4-Imidazolone-5-propanoate <=> Formylisoglutamate (rxn06637)
- H2O + O2 + 2 H+ + 4-Imidazolone-5-propanoate => NH3 + Formate + 4-Oxoglutaramate (rxn11487)
- H2O + 4-Imidazolone-5-propanoate => Formylisoglutamine (rxn11596)
- 3 H2O + 4-Imidazolone-5-propanoate + A <=> NH3 + Formate + 4-Oxoglutaramate + AH2 (rxn11597)
- H2O + O2 + 4-Imidazolone-5-propanoate => H2O2 + Hydantoin-propionate (rxn14394, EC 1.14.13.-, 1.17.3.-)
- O2 + 2 4-Imidazolone-5-propanoate + 2 Donor-H2 <=> 2 H+ + 2 Hydantoin-propionate + 2 Acceptor (rxn19923, EC 1.14.13.-)
- 3 H2O + 2 NAD + 4-Imidazolone-5-propanoate <=> 2 NADH + NH3 + Formate + 4-Oxoglutaramate (rxn35320)
- H2O + 4-Imidazolone-5-propanoate => NH3 + Formate + 4-Oxoglutaramate (rxn39455)
- H2O + O2 + 4-Imidazolone-5-propanoate + Donor-H2 <=> NH3 + Formate + 4-Oxoglutaramate + Acceptor (rxn47273)